Dorzolamide hydrochloride (JP19/USP)
KEGG drug D00653
Also called: Trusopt (TN)

[Properties]
Formula: C10H16N2O4S3. HCl
Exact mass: 360.0039
Mol weight: 360.91

[Efficacy]
Antiglaucoma, Carbonic anhydrase inhibitor

[Diseases]
Open-angle glaucoma

[Pathways of the targets]
Proximal tubule bicarbonate reclamation (hsa04964)

[Metabolism]
Enzyme: CYP2C9, CYP2C19, CYP3A4

[Class]
Cardiovascular agent
DG01534  Carbonic anhydrase inhibitor
Ophthalmic agent
DG03201  Intraocular pressure lowering agent
Metabolizing enzyme substrate
DG01642  CYP2C9 substrate
DG01639  CYP2C19 substrate
DG01633  CYP3A/CYP3A4 substrate
DG02913  CYP3A4 substrate

[Classification]
Anatomical Therapeutic Chemical (ATC) classification > S SENSORY ORGANS > S01 OPHTHALMOLOGICALS > S01E ANTIGLAUCOMA PREPARATIONS AND MIOTICS > S01EC Carbonic anhydrase inhibitors > S01EC03 Dorzolamide
USP drug classification > Ophthalmic Agents > Intraocular Pressure Lowering Agents > Carbonic Anhydrase Inhibitors, Ophthalmic > Dorzolamide
Therapeutic category of drugs in Japan > 1  Agents affecting nervous system and sensory organs > 13  Agents affecting sensory organs > 131  Ophthalmic agents > 1319  Others
Drug groups > Cardiovascular agent > DG01534  Carbonic anhydrase inhibitor > DG01135  Dorzolamide
Drug groups > Ophthalmic agent > DG03201  Intraocular pressure lowering agent > DG01135  Dorzolamide
Drug groups > Metabolizing enzyme substrate > DG01642  CYP2C9 substrate > DG01135  Dorzolamide
Drug groups > Metabolizing enzyme substrate > DG01639  CYP2C19 substrate > DG01135  Dorzolamide
Drug groups > Metabolizing enzyme substrate > DG01633  CYP3A/CYP3A4 substrate > DG02913  CYP3A4 substrate > DG01135  Dorzolamide
Drug classes > Ophthalmic agent > DG03201  Intraocular pressure lowering agent
Target-based classification of drugs > Enzymes > Lyases (EC4) > Aldehyde-lyases > CA
Drugs listed in the Japanese Pharmacopoeia > Chemicals
Drug metabolizing enzymes and transporters [br08309.html] > Drug metabolizing enzymes

[Comment]
Diuretic aciton
Therapeutic category: 1319
ATC code: S01EC03
Chemical structure group: DG01135
Product (DG01135): D00653<JP/US>
Product (mixture): D08493<JP/US>

[Cross-references]
CAS: 130693-82-2
PubChem: 7847719
ChEBI: 4703
LigandBox: D00653
J-GLOBAL: J489.796J
